MNXR193486: reaction in the MetaNetX namespace

Reaction: UDP-N-acetyl-alpha-D-mannosamine (MNXM1101258) + beta-D-Galf-(1->3)-alpha-D-GlcNAc-PP-undecaprenol (MNXM1132515) = UDP (MNXM1102128) + beta-D-ManNAc-(1->6)-beta-D-Galf-(1->3)-alpha-D-GlcNAc-PP-Und (MNXM1132516) + H(+) (MNXM1)
Mass and charge balanced.
EC numbers: 2.4.1

The same reaction in each source database:
- MetaCyc RXN-21876: UDP-N-acetyl-alpha-D-mannosamine + beta-D-Galf-(1->3)-alpha-D-GlcNAc-PP-undecaprenol => UDP + beta-D-ManNAc-(1->6)-beta-D-Galf-(1->3)-alpha-D-GlcNAc-PP-Und + H+
